Cadmium (part 23 of 30)
Mus musculus, Comparative Toxicogenomics Database, MeSH D002104

- [Cadmium Chloride results in increased abundance of Cadmium] which results in decreased expression of TDO2 mRNA (PMID 37236586)
- [Cadmium Chloride results in increased abundance of Cadmium] which results in increased expression of TDO2 mRNA (PMID 37325564)
- [Cadmium Chloride results in increased abundance of Cadmium] which results in decreased expression of TDRD6 mRNA (PMID 28111341)
- [Cadmium Chloride results in increased abundance of Cadmium] which results in increased expression of TDRD7 mRNA (PMID 37236586)
- [Cadmium Chloride results in increased abundance of Cadmium] which results in decreased expression of TEAD1 mRNA (PMID 37236586)
- [Cadmium Chloride results in increased abundance of Cadmium] which results in increased expression of TEAD3 mRNA (PMID 37236586)
- [Cadmium Chloride results in increased abundance of Cadmium] which results in decreased expression of TECPR1 mRNA (PMID 37236586)
- [Cadmium Chloride results in increased abundance of Cadmium] which results in decreased expression of TEDC2 mRNA (PMID 37236586, 37325564)
- [Cadmium Chloride results in increased abundance of Cadmium] which results in increased expression of TEF mRNA (PMID 37236586)
- [Cadmium Chloride results in increased abundance of Cadmium] which results in decreased expression of TEKTIP1 mRNA (PMID 37236586)
- [Cadmium Chloride results in increased abundance of Cadmium] which results in increased expression of TEKTIP1 mRNA (PMID 28111341)
- [Cadmium Chloride results in increased abundance of Cadmium] which results in increased expression of TELO2 mRNA (PMID 37236586)
- [Cadmium Chloride results in increased abundance of Cadmium] which results in increased expression of TEN1 mRNA (PMID 37236586)
- [Cadmium Chloride results in increased abundance of Cadmium] which affects the expression of TENM3 mRNA (PMID 28111341)
- [Cadmium Chloride results in increased abundance of Cadmium] which results in increased expression of TENT2 mRNA (PMID 37236586)
- [Cadmium Chloride results in increased abundance of Cadmium] which affects the expression of TENT4B mRNA (PMID 37236586)
- [Cadmium Chloride results in increased abundance of Cadmium] which results in decreased expression of TENT4B mRNA (PMID 28111341)
- [Cadmium Chloride results in increased abundance of Cadmium] which results in increased expression of TENT5A mRNA (PMID 37236586)
- [Cadmium Chloride results in increased abundance of Cadmium] which results in decreased expression of TENT5B mRNA (PMID 37325564)
- [Cadmium Chloride results in increased abundance of Cadmium] which results in increased expression of TESMIN mRNA (PMID 28111341, 37236586)
- [Cadmium Chloride results in increased abundance of Cadmium] which results in decreased expression of TEX15 mRNA (PMID 32199951)
- [Cadmium Chloride results in increased abundance of Cadmium] which results in decreased expression of TEX15 protein (PMID 32199951)
- [Cadmium Chloride results in increased abundance of Cadmium] which results in decreased expression of TFDP2 mRNA (PMID 28111341, 37236586)
- [Cadmium Chloride results in increased abundance of Cadmium] which results in increased expression of TFE3 mRNA (PMID 37236586)
- Cadmium results in increased expression of and affects the localization of TFE3 protein (PMID 30324847)
- Tacrolimus inhibits the reaction [Cadmium affects the localization of TFE3 protein] (PMID 30324847)
- TFE3 protein affects the reaction [Cadmium results in increased expression of VPS11 mRNA] (PMID 30324847)
- TFE3 protein affects the reaction [Cadmium results in increased expression of VPS16 mRNA] (PMID 30324847)
- [Cadmium Chloride results in increased abundance of Cadmium] which affects the expression of TFG mRNA (PMID 37236586)
- [Cadmium Chloride results in increased abundance of Cadmium] which results in increased expression of TFG mRNA (PMID 37236586)
- [Cadmium Chloride results in increased abundance of Cadmium] which results in increased expression of TFPI mRNA (PMID 37325564)
- [Cadmium Chloride results in increased abundance of Cadmium] which results in increased expression of TFR2 mRNA (PMID 37236586)
- [Cadmium Chloride results in increased abundance of Cadmium] which results in decreased expression of TFRC mRNA (PMID 37236586)
- [Cadmium Chloride results in increased abundance of Cadmium] which results in decreased expression of TGDS mRNA (PMID 37236586)
- [Cadmium Chloride results in increased abundance of Cadmium] which results in decreased expression of TGFB1 mRNA (PMID 31614173, 32917723, 37022104)
- [Cadmium Chloride results in increased abundance of Cadmium] which results in increased expression of TGFB1 mRNA (PMID 33359024, 36200916, 37236586)
- [Carbon Tetrachloride co-treated with Cadmium] results in increased expression of TGFB1 mRNA (PMID 33866181)
- [Cadmium Chloride results in increased abundance of Cadmium] which results in increased expression of TGFB1I1 mRNA (PMID 37236586)
- [Cadmium Chloride results in increased abundance of Cadmium] which results in increased expression of TGFB2 mRNA (PMID 37325564)
- [Cadmium Chloride results in increased abundance of Cadmium] which results in increased expression of TGFB3 protein (PMID 28119612)
- Polydeoxyribonucleotides inhibits the reaction [[Cadmium Chloride results in increased abundance of Cadmium] which results in increased expression of TGFB3 protein] (PMID 28119612)
- [Cadmium Chloride results in increased abundance of Cadmium] which results in increased expression of TGFBI mRNA (PMID 37236586)
- [Cadmium Chloride results in increased abundance of Cadmium] which results in increased expression of TGFBR2 mRNA (PMID 37236586)
- [Cadmium Chloride results in increased abundance of Cadmium] which results in increased expression of TGM1 mRNA (PMID 28111341)
- [Tetradecanoylphorbol Acetate co-treated with [Cadmium Chloride results in increased abundance of Cadmium]] affects the expression of TGTP2 mRNA (PMID 31904401)
- [Cadmium Chloride results in increased abundance of Cadmium] which results in decreased expression of THAP12 mRNA (PMID 37236586)
- [Cadmium Chloride results in increased abundance of Cadmium] which results in increased expression of THAP12 mRNA (PMID 37325564)
- [Cadmium Chloride results in increased abundance of Cadmium] which results in decreased expression of THAP4 mRNA (PMID 37236586)
- [Cadmium Chloride results in increased abundance of Cadmium] which results in increased expression of THAP6 mRNA (PMID 37236586)
- [Cadmium Chloride results in increased abundance of Cadmium] which results in decreased expression of THAP7 mRNA (PMID 37236586)
- [Cadmium Chloride results in increased abundance of Cadmium] which results in decreased expression of THBD mRNA (PMID 37236586)
- [Tetradecanoylphorbol Acetate co-treated with [Cadmium Chloride results in increased abundance of Cadmium]] affects the expression of THBD mRNA (PMID 31904401)
- [Cadmium Chloride results in increased abundance of Cadmium] which affects the expression of THBS1 mRNA (PMID 28111341)
- O(2)-vinyl-1-(pyrrolidin-1-yl)diazen-1-ium-1,2-diolate inhibits the reaction [Cadmium results in increased expression of THBS1 mRNA] (PMID 15010501)
- [Cadmium Chloride results in increased abundance of Cadmium] which results in increased expression of THEM4 mRNA (PMID 37236586)
- [Cadmium Chloride results in increased abundance of Cadmium] which results in increased expression of THNSL2 mRNA (PMID 37236586)
- [Cadmium Chloride results in increased abundance of Cadmium] which results in decreased expression of THOC1 mRNA (PMID 37236586)
- [Cadmium Chloride results in increased abundance of Cadmium] which results in increased expression of THOC5 mRNA (PMID 37236586)
- [Cadmium Chloride results in increased abundance of Cadmium] which results in decreased expression of THOC7 mRNA (PMID 37236586)
- [Cadmium Chloride results in increased abundance of Cadmium] which results in decreased expression of THPO mRNA (PMID 35134237)
- [Cadmium Chloride results in increased abundance of Cadmium] which results in decreased expression of THPO protein (PMID 35134237)
- [Cadmium Chloride results in increased abundance of Cadmium] which results in increased expression of THRSP mRNA (PMID 37236586)
- [Cadmium Chloride results in increased abundance of Cadmium] which results in increased expression of THSD4 mRNA (PMID 37236586)
- [Cadmium Chloride results in increased abundance of Cadmium] which results in increased expression of THUMPD2 mRNA (PMID 37236586)
- [Tetradecanoylphorbol Acetate co-treated with [Cadmium Chloride results in increased abundance of Cadmium]] affects the expression of THY1 mRNA (PMID 31904401)
- [Cadmium Chloride results in increased abundance of Cadmium] which results in increased expression of TIA1 mRNA (PMID 37236586)
- [Cadmium Chloride results in increased abundance of Cadmium] which results in decreased expression of TICAM2 mRNA (PMID 37236586)
- [Cadmium Chloride results in increased abundance of Cadmium] which results in decreased expression of TIE1 mRNA (PMID 37325564)
- [Cadmium Chloride results in increased abundance of Cadmium] which results in increased expression of TIGD2 mRNA (PMID 37325564)
- [Cadmium Chloride results in increased abundance of Cadmium] which results in increased expression of TIGD5 mRNA (PMID 28111341)
- [Cadmium Chloride results in increased abundance of Cadmium] which results in decreased expression of TIGIT mRNA (PMID 37236586)
- [Cadmium Chloride results in increased abundance of Cadmium] which results in decreased expression of TIMM23 mRNA (PMID 37236586)
- [Cadmium Chloride results in increased abundance of Cadmium] which results in increased expression of TIMM29 mRNA (PMID 28111341)
- [Carbon Tetrachloride co-treated with Cadmium] results in increased expression of TIMP1 mRNA (PMID 33866181)
- [Cadmium Chloride results in increased abundance of Cadmium] which results in decreased expression of TIMP2 mRNA (PMID 37236586)
- [Cadmium Chloride results in increased abundance of Cadmium] which results in decreased expression of TIMP3 mRNA (PMID 28111341)
- [Cadmium Chloride results in increased abundance of Cadmium] which results in decreased expression of TIPARP mRNA (PMID 37236586)
- [Cadmium Chloride results in increased abundance of Cadmium] which results in decreased expression of TIPIN mRNA (PMID 37236586)
- [Cadmium Chloride results in increased abundance of Cadmium] which results in decreased expression of TIRAP mRNA (PMID 37236586)
- [Cadmium co-treated with Dextran Sulfate] results in decreased expression of TJP1 mRNA (PMID 32711312)
- Cadmium promotes the reaction [Dextran Sulfate results in decreased expression of TJP1 protein] (PMID 32711312)
- fexaramine inhibits the reaction [Cadmium results in decreased expression of TJP1 mRNA] (PMID 35934034)
- [Cadmium Chloride results in increased abundance of Cadmium] which results in decreased expression of TJP3 mRNA (PMID 37236586)
- [Cadmium Chloride results in increased abundance of Cadmium] which affects the expression of TK1 mRNA (PMID 28111341)
- [Cadmium Chloride results in increased abundance of Cadmium] which results in increased expression of TK1 mRNA (PMID 37236586)
- [Cadmium Chloride results in increased abundance of Cadmium] which results in decreased expression of TK2 mRNA (PMID 37236586)
- [Cadmium Chloride results in increased abundance of Cadmium] which results in increased expression of TKFC mRNA (PMID 37236586)
- [Cadmium Chloride results in increased abundance of Cadmium] which results in increased expression of TLCD3A mRNA (PMID 37236586)
- [Cadmium Chloride results in increased abundance of Cadmium] which results in increased expression of TLDC1 mRNA (PMID 37325564)
- [Cadmium Chloride results in increased abundance of Cadmium] which results in increased expression of TLDC2 mRNA (PMID 37236586)
- [Cadmium Chloride results in increased abundance of Cadmium] which results in decreased expression of TLE2 mRNA (PMID 37236586, 37325564)
- [Cadmium Chloride results in increased abundance of Cadmium] which results in increased expression of TLE3 mRNA (PMID 28111341)
- [Cadmium Chloride results in increased abundance of Cadmium] which results in increased expression of TLR1 mRNA (PMID 37236586)
- [Cadmium Chloride results in increased abundance of Cadmium] which results in increased expression of TLR12 mRNA (PMID 37236586)
- [Cadmium Chloride results in increased abundance of Cadmium] which results in increased expression of TLR7 mRNA (PMID 37236586)
- [Cadmium Chloride results in increased abundance of Cadmium] which results in decreased expression of TLR8 mRNA (PMID 37236586)
- [Cadmium Chloride results in increased abundance of Cadmium] which results in increased expression of TM2D1 mRNA (PMID 37236586)
- [Cadmium Chloride results in increased abundance of Cadmium] which results in decreased expression of TM6SF2 mRNA (PMID 37236586)
- [Cadmium Chloride results in increased abundance of Cadmium] which results in decreased expression of TM7SF2 mRNA (PMID 37325564)
- [Cadmium Chloride results in increased abundance of Cadmium] which results in increased expression of TMC6 mRNA (PMID 37236586)
- [Cadmium Chloride results in increased abundance of Cadmium] which results in increased expression of TMC8 mRNA (PMID 37236586)
- [Cadmium Chloride results in increased abundance of Cadmium] which results in increased expression of TMCC2 mRNA (PMID 37236586)
- [Cadmium Chloride results in increased abundance of Cadmium] which results in decreased expression of TMCO3 mRNA (PMID 37325564)
- [Cadmium Chloride results in increased abundance of Cadmium] which results in decreased expression of TMED5 mRNA (PMID 37236586)
- [Cadmium Chloride results in increased abundance of Cadmium] which results in increased expression of TMED5 mRNA (PMID 37325564)
- [Cadmium Chloride results in increased abundance of Cadmium] which results in decreased expression of TMED7 mRNA (PMID 37236586)
- [Cadmium Chloride results in increased abundance of Cadmium] which results in increased expression of TMED7 mRNA (PMID 37325564)
- [Cadmium Chloride results in increased abundance of Cadmium] which results in decreased expression of TMED8 mRNA (PMID 37236586)
- [Cadmium Chloride results in increased abundance of Cadmium] which results in increased expression of TMEM106C mRNA (PMID 37236586)
- [Cadmium Chloride results in increased abundance of Cadmium] which results in increased expression of TMEM120B mRNA (PMID 37236586)
- [Cadmium Chloride results in increased abundance of Cadmium] which results in increased expression of TMEM123 mRNA (PMID 28111341)
- [Cadmium Chloride results in increased abundance of Cadmium] which results in increased expression of TMEM126B mRNA (PMID 37236586)
- [Cadmium Chloride results in increased abundance of Cadmium] which results in increased expression of TMEM131L mRNA (PMID 37236586)
- [Cadmium Chloride results in increased abundance of Cadmium] which results in increased expression of TMEM132A mRNA (PMID 37236586)
- [Cadmium Chloride results in increased abundance of Cadmium] which results in increased expression of TMEM134 mRNA (PMID 37236586)
- [Cadmium Chloride results in increased abundance of Cadmium] which results in increased expression of TMEM154 mRNA (PMID 37325564)
- [Cadmium Chloride results in increased abundance of Cadmium] which results in increased expression of TMEM168 mRNA (PMID 37325564)
- [Cadmium Chloride results in increased abundance of Cadmium] which affects the expression of TMEM175 mRNA (PMID 28111341)
- [Cadmium Chloride results in increased abundance of Cadmium] which results in decreased expression of TMEM175 mRNA (PMID 37236586)
- [Cadmium Chloride results in increased abundance of Cadmium] which results in increased expression of TMEM176B mRNA (PMID 37236586)
- [Cadmium Chloride results in increased abundance of Cadmium] which results in decreased expression of TMEM179 mRNA (PMID 37325564)
- [Cadmium Chloride results in increased abundance of Cadmium] which results in increased expression of TMEM184B mRNA (PMID 37236586)
- [Cadmium Chloride results in increased abundance of Cadmium] which results in decreased expression of TMEM189 mRNA (PMID 37325564)
- [Cadmium Chloride results in increased abundance of Cadmium] which results in increased expression of TMEM19 mRNA (PMID 37236586)
- [Cadmium Chloride results in increased abundance of Cadmium] which results in decreased expression of TMEM201 mRNA (PMID 37236586)
- [Cadmium Chloride results in increased abundance of Cadmium] which results in increased expression of TMEM205 mRNA (PMID 37236586)
- [Cadmium Chloride results in increased abundance of Cadmium] which results in increased expression of TMEM208 mRNA (PMID 37236586)
- [Cadmium Chloride results in increased abundance of Cadmium] which results in increased expression of TMEM209 mRNA (PMID 37325564)
- [Cadmium Chloride results in increased abundance of Cadmium] which results in increased expression of TMEM214 mRNA (PMID 28111341)
- [Cadmium Chloride results in increased abundance of Cadmium] which results in increased expression of TMEM234 mRNA (PMID 37236586)
- [Cadmium Chloride results in increased abundance of Cadmium] which results in increased expression of TMEM237 mRNA (PMID 37236586)
- [Cadmium Chloride results in increased abundance of Cadmium] which results in decreased expression of TMEM238 mRNA (PMID 37236586)
- [Cadmium Chloride results in increased abundance of Cadmium] which results in decreased expression of TMEM241 mRNA (PMID 37236586)
- [Cadmium Chloride results in increased abundance of Cadmium] which results in decreased expression of TMEM243 mRNA (PMID 37236586)
- [Cadmium Chloride results in increased abundance of Cadmium] which results in increased expression of TMEM245 mRNA (PMID 37236586)
- [Cadmium Chloride results in increased abundance of Cadmium] which results in decreased expression of TMEM250 mRNA (PMID 37236586)
- [Cadmium Chloride results in increased abundance of Cadmium] which results in increased expression of TMEM256 mRNA (PMID 37236586)
- [Cadmium Chloride results in increased abundance of Cadmium] which results in decreased expression of TMEM259 mRNA (PMID 37236586)
- [Cadmium Chloride results in increased abundance of Cadmium] which results in increased expression of TMEM260 mRNA (PMID 37236586)
- [Cadmium Chloride results in increased abundance of Cadmium] which results in decreased expression of TMEM30A mRNA (PMID 37236586)
- [Cadmium Chloride results in increased abundance of Cadmium] which results in increased expression of TMEM30A mRNA (PMID 28111341)
- [Cadmium Chloride results in increased abundance of Cadmium] which results in decreased expression of TMEM38B mRNA (PMID 37236586)
- [Cadmium Chloride results in increased abundance of Cadmium] which results in increased expression of TMEM41B mRNA (PMID 37325564)
- [Cadmium Chloride results in increased abundance of Cadmium] which results in decreased expression of TMEM42 mRNA (PMID 37236586)
- [Cadmium Chloride results in increased abundance of Cadmium] which results in increased expression of TMEM53 mRNA (PMID 37236586)
- [Cadmium Chloride results in increased abundance of Cadmium] which results in increased expression of TMEM59L mRNA (PMID 37325564)
- [Cadmium Chloride results in increased abundance of Cadmium] which results in increased expression of TMEM63A mRNA (PMID 37236586)
- [Cadmium Chloride results in increased abundance of Cadmium] which results in increased expression of TMEM63B mRNA (PMID 37236586)
- [Cadmium Chloride results in increased abundance of Cadmium] which results in decreased expression of TMEM67 mRNA (PMID 37236586)
- [Cadmium Chloride results in increased abundance of Cadmium] which results in increased expression of TMEM67 mRNA (PMID 28111341)
- [Cadmium Chloride results in increased abundance of Cadmium] which results in increased expression of TMEM68 mRNA (PMID 37236586)
- [Cadmium Chloride results in increased abundance of Cadmium] which results in decreased expression of TMEM69 mRNA (PMID 37236586)
- [Cadmium Chloride results in increased abundance of Cadmium] which results in decreased expression of TMEM70 mRNA (PMID 37236586)
- [Cadmium Chloride results in increased abundance of Cadmium] which results in increased expression of TMEM82 mRNA (PMID 37325564)
- [Cadmium Chloride results in increased abundance of Cadmium] which results in decreased expression of TMEM87B mRNA (PMID 37236586)
- [Cadmium Chloride results in increased abundance of Cadmium] which results in increased expression of TMEM9 mRNA (PMID 37236586)
- [Cadmium Chloride results in increased abundance of Cadmium] which results in increased expression of TMEM94 mRNA (PMID 37236586)
- [Cadmium Chloride results in increased abundance of Cadmium] which results in decreased expression of TMF1 mRNA (PMID 37236586)
- [Cadmium Chloride results in increased abundance of Cadmium] which results in decreased expression of TMIE mRNA (PMID 37236586)
- [Cadmium Chloride results in increased abundance of Cadmium] which results in decreased expression of TMPPE mRNA (PMID 37236586)
- [Cadmium Chloride results in increased abundance of Cadmium] which results in decreased expression of TMPRSS2 mRNA (PMID 37236586)
- [Cadmium Chloride results in increased abundance of Cadmium] which results in increased expression of TMPRSS4 mRNA (PMID 37236586, 37325564)
- [Cadmium Chloride results in increased abundance of Cadmium] which results in increased expression of TMT1B mRNA (PMID 37236586)
- [Cadmium Chloride results in increased abundance of Cadmium] which results in decreased expression of TMTC2 mRNA (PMID 28111341)
- [Cadmium Chloride results in increased abundance of Cadmium] which results in decreased expression of TMX1 mRNA (PMID 37236586)
- [Cadmium Chloride results in increased abundance of Cadmium] which results in decreased expression of TMX3 mRNA (PMID 37236586)
- [Cadmium Chloride results in increased abundance of Cadmium] which results in decreased expression of TMX4 mRNA (PMID 37236586)
- 2,2',4,4'-tetrabromodiphenyl ether inhibits the reaction [Cadmium results in increased expression of TNF protein] (PMID 37357614)
- [Cadmium Chloride results in increased abundance of Cadmium] which results in increased expression of TNF mRNA (PMID 32917723)
- [Cadmium Chloride results in increased abundance of Cadmium] which results in increased expression of TNF protein (PMID 33359024)
- [Cadmium co-treated with Lipopolysaccharides] results in increased expression of TNF mRNA (PMID 7676455)
- Cadmium inhibits the reaction [2,2',4,4'-tetrabromodiphenyl ether results in increased expression of TNF protein] (PMID 37357614)
- Cadmium inhibits the reaction [Lipopolysaccharides results in increased expression of TNF mRNA] (PMID 26363317)
- Cadmium inhibits the reaction [Lipopolysaccharides results in increased expression of TNF protein] (PMID 27496894)
- Cadmium inhibits the reaction [Lipopolysaccharides results in increased secretion of TNF protein] (PMID 26363317)
- Cadmium promotes the reaction [Dextran Sulfate results in increased expression of TNF protein] (PMID 32711312)
- Cadmium promotes the reaction [Dietary Fats results in increased expression of TNF protein] (PMID 34875320)
- fexaramine inhibits the reaction [Cadmium results in increased expression of TNF mRNA] (PMID 35934034)
- fexaramine inhibits the reaction [Cadmium results in increased expression of TNF protein] (PMID 35934034)
- Melatonin inhibits the reaction [Cadmium results in increased expression of TNF protein] (PMID 38944328)
- Melatonin inhibits the reaction [Cadmium results in increased secretion of TNF protein] (PMID 38944328)
- TNF promotes the reaction [Cadmium results in increased expression of TRP53 protein] (PMID 12189181)
- TNF protein affects the susceptibility to Cadmium (PMID 31057027)
- [TNF protein affects the susceptibility to Cadmium] which affects the expression of VWF mRNA (PMID 31057027)
- [TNF protein affects the susceptibility to Cadmium] which affects the expression of VWF protein (PMID 31057027)
- TNF results in increased susceptibility to Cadmium (PMID 12189181)
- TRP53 affects the reaction [Cadmium results in increased susceptibility to TNF] (PMID 12189181)
- TRP53 affects the reaction [TNF results in increased susceptibility to Cadmium] (PMID 12189181)
- TRP53 gene mutant form inhibits the reaction [TNF results in increased susceptibility to Cadmium] (PMID 12189181)
- TRP53 protein mutant form inhibits the reaction [TNF results in increased susceptibility to Cadmium] (PMID 12189181)
- [Cadmium Chloride results in increased abundance of Cadmium] which affects the expression of TNFAIP1 mRNA (PMID 28111341)
- [Cadmium Chloride results in increased abundance of Cadmium] which results in increased expression of TNFAIP2 mRNA (PMID 37325564)
- [Cadmium Chloride results in increased abundance of Cadmium] which results in decreased expression of TNFRSF11B mRNA (PMID 35772369)
- [Cadmium Chloride results in increased abundance of Cadmium] which results in decreased expression of TNFRSF11B protein (PMID 35772369)
- [Cadmium Chloride results in increased abundance of Cadmium] which results in increased expression of TNFRSF11B protein (PMID 31793751)
- [Cadmium Chloride results in increased abundance of Cadmium] which results in increased expression of TNFRSF12A mRNA (PMID 31614173)
- [Cadmium Chloride results in increased abundance of Cadmium] which results in increased expression of TNFRSF14 mRNA (PMID 37236586)
- [Cadmium Chloride results in increased abundance of Cadmium] which results in increased expression of TNFRSF18 mRNA (PMID 28111341)
- [Cadmium Chloride results in increased abundance of Cadmium] which results in increased expression of TNFRSF1B mRNA (PMID 37236586)
- [Cadmium Chloride results in increased abundance of Cadmium] which results in decreased expression of TNFRSF21 mRNA (PMID 37236586)
- [Cadmium Chloride results in increased abundance of Cadmium] which results in decreased expression of TNFRSF26 mRNA (PMID 37236586)
- [Cadmium Chloride results in increased abundance of Cadmium] which results in decreased expression of TNFSF10 mRNA (PMID 37325564)
- TNFSF10 results in increased susceptibility to Cadmium (PMID 12189181)
- [[Cadmium Chloride results in increased abundance of Cadmium] which co-treated with TNFSF11 protein] results in increased expression of TRAF6 mRNA (PMID 35772369)
- [[Cadmium Chloride results in increased abundance of Cadmium] which co-treated with TNFSF11 protein] results in increased expression of TRAF6 protein (PMID 35772369)
- [Cadmium Chloride results in increased abundance of Cadmium] which results in increased expression of TNFSF11 mRNA (PMID 35772369)
- [Cadmium Chloride results in increased abundance of Cadmium] which results in increased expression of TNFSF11 protein (PMID 31793751, 35772369)
- [Cadmium Chloride results in increased abundance of Cadmium] which results in increased expression of TNFSF12 mRNA (PMID 28111341, 37236586)
- [Cadmium Chloride results in increased abundance of Cadmium] which results in increased expression of TNFSFM13 mRNA (PMID 37236586)
- [Cadmium Chloride results in increased abundance of Cadmium] which results in decreased expression of TNIK mRNA (PMID 28111341)
- [Cadmium Chloride results in increased abundance of Cadmium] which results in decreased expression of TNK2 mRNA (PMID 37236586)
- [Cadmium Chloride results in increased abundance of Cadmium] which results in increased expression of TNKS1BP1 mRNA (PMID 37236586)
- [Cadmium Chloride results in increased abundance of Cadmium] which results in increased expression of TNRC18 mRNA (PMID 37236586)
- [Cadmium Chloride results in increased abundance of Cadmium] which results in increased expression of TNRC6A mRNA (PMID 37236586)
- [Cadmium Chloride results in increased abundance of Cadmium] which results in decreased expression of TNRC6B mRNA (PMID 37325564)
- [Cadmium Chloride results in increased abundance of Cadmium] which results in increased expression of TNS1 mRNA (PMID 28111341)
- [Cadmium Chloride results in increased abundance of Cadmium] which results in increased expression of TNS3 mRNA (PMID 37236586)
- [Cadmium Chloride results in increased abundance of Cadmium] which results in decreased expression of TNXB mRNA (PMID 37236586)
- [Cadmium Chloride results in increased abundance of Cadmium] which results in increased expression of TOB2 mRNA (PMID 37236586)
- [Cadmium Chloride results in increased abundance of Cadmium] which results in decreased expression of TOMM20 mRNA (PMID 37236586)
- [Cadmium Chloride results in increased abundance of Cadmium] which results in decreased expression of TOMM22 mRNA (PMID 37236586)
- [Cadmium Chloride results in increased abundance of Cadmium] which results in decreased expression of TOMM6 mRNA (PMID 28111341)
- [Cadmium Chloride results in increased abundance of Cadmium] which results in increased expression of TOMM70A mRNA (PMID 37325564)
- [Cadmium Chloride results in increased abundance of Cadmium] which results in increased expression of TOMT mRNA (PMID 28111341)
- [Cadmium Chloride results in increased abundance of Cadmium] which results in decreased expression of TOP2A mRNA (PMID 37236586)
- [Cadmium Chloride results in increased abundance of Cadmium] which results in decreased expression of TOP3B mRNA (PMID 37236586)
- [Cadmium Chloride results in increased abundance of Cadmium] which results in increased expression of TOR1A mRNA (PMID 37236586)
- [Cadmium Chloride results in increased abundance of Cadmium] which results in decreased expression of TOR1AIP1 mRNA (PMID 37236586)
- [Cadmium Chloride results in increased abundance of Cadmium] which results in increased expression of TOR1AIP1 mRNA (PMID 28111341)
- [Cadmium Chloride results in increased abundance of Cadmium] which results in increased expression of TOR1B mRNA (PMID 37236586)
- [Cadmium Chloride results in increased abundance of Cadmium] which results in increased expression of TP53 protein (PMID 26912277)
